MNXR102550: Phosphatidylglycerophosphate transport via ABC system (n-C12:0, periplasm)

Reaction: H(+) [side 1] + ADP [side 1] + Phosphatidylglycerophosphate (didodecanoyl, n-C12:0) [side 2] + phosphate [side 1] = ATP [side 1] + Phosphatidylglycerophosphate (didodecanoyl, n-C12:0) [side 1] + H2O [side 1]
Mass and charge balanced. Transport between compartments.

The same reaction in each source database:
- BiGG PGP120abcpp (Phosphatidylglycerophosphate transport via ABC system (n-C12:0, periplasm)): ADP C10H12N5O10P2 [cytosol] + H+ [cytosol] + Phosphate [cytosol] + Phosphatidylglycerophosphate (didodecanoyl, n-C12:0) [periplasm] = ATP C10H12N5O13P3 [cytosol] + H2O H2O [cytosol] + Phosphatidylglycerophosphate (didodecanoyl, n-C12:0) [cytosol]
- ModelSEED rxn09094 (phosphatidylglycerophosphate transport via ABC system (n-C12:0, periplasm); PGP120abcpp; phosphatidylglycerophosphate transport via ABC system (n-C12:0)): H2O [inside] + ATP [inside] + Phosphatidylglycerophosphate didodecanoyl [inside] = ADP [inside] + Phosphate [inside] + H+ [inside] + Phosphatidylglycerophosphate didodecanoyl [outside]
